Curated chemical-gene interactions, Comparative Toxicogenomics Database
Organism: Macaca fascicularis

Effects on cell and tissue processes:
- [Immunotoxins results in decreased calcium ion homeostasis] which results in increased abundance of the compound, in Urine (PMID 32866523)

Compound: Calcium (MeSH D002118)
